MNXR144859: 1-phosphatidylinositol-3,5-bisphosphate 5-phosphatase, yeast-specific

Reaction: 1-Phosphatidyl-1D-myo-inositol 3,5-bisphosphate + 100 H2O = phosphatidyl-1D-myo-3-inositol, yeast-specific + 100 phosphate
Not balanced or not checked.

The same reaction in each source database:
- ModelSEED rxn13378 (1-phosphatidylinositol-3,5-bisphosphate 5-phosphatase, yeast-specific; PI35BP5P_SC): H2O + 0.01 1-Phosphatidyl-1D-myo-inositol 3,5-bisphosphate = Phosphate + 0.01 phosphatidyl-1D-myo-3-inositol, yeast-specific
